MNXR100421: GlcN-acylPI mannosyltransferase, endoplasmic reticulum

Reaction: Glucosaminyl-acylphosphatidylinositol + Dolichyl phosphate D mannose = Mannosyl-glucosaminyl-acylphosphatidylinositiol (H2) + Dolichol phosphate
Not balanced or not checked.

The same reaction in each source database:
- BiGG GPIMTer (GlcN-acylPI mannosyltransferase, endoplasmic reticulum): Dolichol phosphate C15H27O4P + H+ + Mannosyl-glucosaminyl-acylphosphatidylinositiol (H2) = Dolichyl phosphate D mannose C21H38O9P + Glucosaminyl-acylphosphatidylinositol
